Reaction catalysed:
- trimethylamine + oxidized [electron-transfer flavoprotein] + H2O + H(+) = dimethylamine + reduced [electron-transfer flavoprotein] + formaldehyde
Rhea reactions: trimethylamine + oxidized [electron-transfer flavoprotein] + H2O + H(+) = dimethylamine + reduced [electron-transfer flavoprotein] + formaldehyde (RHEA:11864)
Cofactors recorded on its proteins: FMN (1), [4Fe-4S] cluster (1)

Swiss-Prot proteins (1 in 1 organisms):
- Methylophilus methylotrophus (Bacterium W3A1): tmd (P16099)

This is EC 1.5.8.2, trimethylamine dehydrogenase.
Other names: TMADh
Class: Oxidoreductases (EC 1.-.-.-) > Acting on the CH-NH group of donors (EC 1.5.-.-) > With a flavin as acceptor (EC 1.5.8.-)
Comments:
- A number of alkyl-substituted derivatives of trimethylamine can also act as electron donors.
- Phenazine methosulfate and 2,6-dichloroindophenol can act as electron acceptors.
- Formerly EC 1.5.99.7.
